# O-Phosphoviomycin
KEGG compound C02574

## Properties
* Formula: C25H44N13O13P
* Exact mass: 765.2919
* Mol weight: 765.67

## Reactions
* ATP + Viomycin <=> ADP + O-Phosphoviomycin (R03607, EC 2.7.1.103)

## Cross-references
* PubChem: 5569
* ChEBI: 17800
* J-GLOBAL: J2.739.086B
